# AP-1 complex subunit beta-1
KEGG ortholog K12392
Symbol: AP1B1

[Pathways]
* Lysosome (map04142)
* Human immunodeficiency virus 1 infection (map05170)

[Diseases]
* KID/HID syndrome (H00712)

[Functional classification]
* KEGG Orthology (KO) > Brite Hierarchies > Protein families: genetic information processing > Membrane trafficking
* Membrane trafficking > Endosome - Golgi transport > Others > AP-1 complex

[Genes in model organisms]
* Homo sapiens (human): AP1B1
* Mus musculus (house mouse): Ap1b1
* Drosophila melanogaster (fruit fly): AP-1-2beta
* Saccharomyces cerevisiae (budding yeast): APL2
* Arabidopsis thaliana (thale cress): AT4G11380, AT4G23460
* Rattus norvegicus (rat): Ap1b1
* Danio rerio (zebrafish): ap1b1
* Oryza sativa japonica (Japanese rice): 4332864

[Cross-references]
* TC: 9.B.278.1.1

[References]
* Kang RS and Folsch H. ARH cooperates with AP-1B in the exocytosis of LDLR in polarized epithelial cells. J Cell Biol 193:51-60 (2011) doi:10.1083/jcb.201012121
* Peyrard M et al. Characterization of a new member of the human beta-adaptin gene family from chromosome 22q12, a candidate meningioma gene. Hum Mol Genet 3:1393-9 (1994) PMID:7987321
